Curated chemical-gene interactions, Comparative Toxicogenomics Database
Organism: organism not stated

Interactions in context:
- the compound binds to and affects the folding of and affects the activity of TRPV1 protein (PMID 18852901)
- the compound binds to and results in increased activity of TRPV1 protein (PMID 17698245, 18460982, 19926130)

Effects on cell and tissue processes:
- the compound results in decreased electron transport chain, in Cell Line, Transformed, Cell Membrane (PMID 9580328)

Compound: resiniferatoxin (MeSH C024353)
